Reaction catalysed:
- sterigmatocystin + S-adenosyl-L-methionine = 8-O-methylsterigmatocystin + S-adenosyl-L-homocysteine + H(+)
- dihydrosterigmatocystin + S-adenosyl-L-methionine = 8-O-methyldihydrosterigmatocystin + S-adenosyl-L-homocysteine + H(+)
Rhea reactions: sterigmatocystin + S-adenosyl-L-methionine = 8-O-methylsterigmatocystin + S-adenosyl-L-homocysteine + H(+) (RHEA:15561); dihydrosterigmatocystin + S-adenosyl-L-methionine = 8-O-methyldihydrosterigmatocystin + S-adenosyl-L-homocysteine + H(+) (RHEA:35767)
Pathways recorded on its proteins:
- Mycotoxin biosynthesis; aflatoxin biosynthesis (2)

Swiss-Prot proteins (2 in 2 organisms):
- Aspergillus flavus (strain ATCC 200026 / FGSC A1120 / IAM 13836 / NRRL 3357 / JCM 12722 / SRRC 167): omtA (P55790)
- Aspergillus parasiticus (strain ATCC 56775 / NRRL 5862 / SRRC 143 / SU-1): aflP (Q12120)

This is EC 2.1.1.110, sterigmatocystin 8-O-methyltransferase.
Other names: O-methyltransferase II; S-adenosyl-L-methionine:sterigmatocystin 7-O-methyltransferase; sterigmatocystin 7-O-methyltransferase; sterigmatocystin methyltransferase
Class: Transferases (EC 2.-.-.-) > Transferring one-carbon groups (EC 2.1.-.-) > Methyltransferases (EC 2.1.1.-)
Comments:
- Dihydrosterigmatocystin can also act as acceptor.
- Involved in the biosynthesis of aflatoxins in fungi.
